# hsa-miR-29c
Organism: Homo sapiens
Identifier: MIMAT0000681

Regulation collected from pathway and interaction resources:
BCL2L2 (Bcl-2-like protein 2) induces transcription of hsa-miR-29c [TransmiR; PMID 22850539]
EPAS1 (Endothelial PAS domain-containing protein 1) induces transcription of hsa-miR-29c [TransmiR; PMID 23467423]
FOXA2 (Hepatocyte nuclear factor 3-beta) induces transcription of hsa-miR-29c [TransmiR; PMID 24722248]
HDAC4 (Histone deacetylase 4) induces transcription of hsa-miR-29c [TransmiR; PMID 25612003]
HIF1A (Hypoxia-inducible factor 1-alpha) induces transcription of hsa-miR-29c [TransmiR; PMID 23467423]
MYC (Myc proto-oncogene protein) represses transcription of hsa-miR-29c [TransmiR; PMID 18066065]
NFE2L2 (Nuclear factor erythroid 2-related factor 2) induces transcription of hsa-miR-29c [TransmiR; PMID 25283360]
NFKB1 (Nuclear factor NF-kappa-B p105 subunit) represses transcription of hsa-miR-29c [TransmiR; PMID 18977326]
RELA (Transcription factor p65) represses transcription of hsa-miR-29c [TransmiR; PMID 26453978]
SP1 (Transcription factor Sp1) represses transcription of hsa-miR-29c [TransmiR; PMID 26453978]
STAT3 (Signal transducer and activator of transcription 3) induces transcription of hsa-miR-29c [TransmiR; PMID 26108174]
TAL1 (T-cell acute lymphocytic leukemia protein 1) induces transcription of hsa-miR-29c [TransmiR; PMID 23857984]
YY1 (Transcriptional repressor protein YY1) represses transcription of hsa-miR-29c [TransmiR; PMID 18977326]